Desmosterol + S-Adenosyl-L-methionine <=> Ergosta-5,7,22,24(28)-tetraen-3beta-ol + S-Adenosyl-L-homocysteine
KEGG reaction R04763

Equation:
Desmosterol + S-Adenosyl-L-methionine <=> Ergosta-5,7,22,24(28)-tetraen-3beta-ol + S-Adenosyl-L-homocysteine

Compounds:
  S-Adenosyl-L-methionine (C00019, C15H22N6O5S)
  S-Adenosyl-L-homocysteine (C00021, C14H20N6O5S)
  Desmosterol (C01802, C27H44O)
  Ergosta-5,7,22,24(28)-tetraen-3beta-ol (C05440, C28H42O)

Substrate-product pairs:
  S-Adenosyl-L-methionine / S-Adenosyl-L-homocysteine (RC00003)
  Desmosterol / Ergosta-5,7,22,24(28)-tetraen-3beta-ol (RC01890)

Comment:
  incomplete reaction
  multi-step reaction
